RHEA:26128: isopimara-7,15-diene synthase

Enzyme classification: EC 4.2.3.44, isopimara-7,15-diene synthase
Equation: (+)-copalyl diphosphate = isopimara-7,15-diene + diphosphate
Left side:
- (+)-copalyl diphosphate [5α,9α,10β-labda-8(20),13-dien-15-yl diphosphate(3−)]: CHEBI:58635; formula C20H33O7P2, charge -3; SMILES C=C1CC[C@H]2C(C)(C)CCC[C@]2(C)[C@H]1CC/C(C)=C/COP(=O)([O-])OP(=O)([O-])[O-]
Right side:
- isopimara-7,15-diene: CHEBI:52280; formula C20H32, charge 0; SMILES C=C[C@@]1(C)CC[C@H]2C(=CC[C@H]3C(C)(C)CCC[C@]23C)C1
- diphosphate [diphosphate(3−)]: CHEBI:33019; formula HO7P2, charge -3; SMILES O=P([O-])([O-])OP(=O)([O-])O
Reaction SMILES (left to right): [H][C@@]12CCC(=C)[C@H](CC/C(C)=C/COP(=O)([O-])OP(=O)([O-])[O-])[C@@]1(C)CCCC2(C)C>>[H][C@]12CC[C@](C)(C=C)C/C1=C/C[C@@]1([H])C(C)(C)CCC[C@]21C.O=P([O-])([O-])OP(=O)([O-])O
Status: approved, chemically balanced.
Cross-references: MetaCyc RXN-8514; KEGG R09111

Enzymes curated in Swiss-Prot (4 proteins, 4 organisms):
- Abies balsamea (Balsam fir) (Pinus balsamea): TPS-ISO, Bifunctional isopimaradiene synthase, chloroplastic (H8ZM71; experimental; PMID:22337889)
- Picea abies (Norway spruce) (Picea excelsa): TPS-ISO, Bifunctional isopimaradiene synthase, chloroplastic (Q675L5; experimental; PMID:15310829)
- Pinus banksiana (Jack pine) (Pinus divaricata): TPS-mISO1, Monofunctional isopimaradiene synthase, chloroplastic (M4HXW5; experimental; PMID:23370714)
- Pinus contorta (Shore pine) (Lodgepole pine): TPS-mISO1, Monofunctional isopimaradiene synthase, chloroplastic (M4HYP3; experimental; PMID:23370714)

Literature: PMID:22337889, PMID:23370714, PMID:15310829
